Relations between molecules in a Homo sapiens pathway from INOH.
These relations were computed from reaction records, so a cited paper may support only one of the underlying steps. Where INOH names a whole class, such as kinases, every member is listed, tested or not.

S-Adenosyl-L-methionine is consumed under control of HNMT.
carnosine is consumed under control of CNDP1 [PMID 4026801].
L-histidine is consumed under control of HAL [PMID 8530107]; HARS1, HARS2; HDC [PMID 14466899].
histamine is consumed under control of AOC1 [PMID 12072962]; AOC2, AOC3; HNMT [PMID 7943261].
imidazole-4-acetaldehyde is consumed under control of ALDH1A1, ALDH1A2, ALDH1B1, ALDH2, ALDH3A2, ALDH7A1, ALDH9A1 [PMID 2071588].
N(tele)-methylhistamine is consumed under control of MAOA, MAOB.
tRNA(His) is consumed under control of HARS1, HARS2.
S-Adenosyl-L-methionine is used to produce N(tele)-methylhistamine, S-Adenosyl-L-homocysteine.
carnosine is used to produce L-histidine, beta-alanine [PMID 4026801].
L-histidine is used to produce His-tRNA(His), Urocanate, Urocanic acid, ammonia, histamine; adenosine 5'-monophosphate [PMID 448355, 487087, 911815, 1874447, 1998498, 2176490 and 25 more].
histamine is used to produce N(tele)-methylhistamine, S-Adenosyl-L-homocysteine, ammonia, hydrogen peroxide, imidazole-4-acetaldehyde.
imidazole-4-acetaldehyde is used to produce imidazol-4-ylacetic acid.
N(tele)-methylhistamine is used to produce 1-methylimidazole-4-acetaldehyde, ammonia, hydrogen peroxide.
tRNA(His) is used to produce His-tRNA(His), adenosine 5'-monophosphate.
Each of ALDH1A1, ALDH1A2, ALDH1B1, ALDH2, ALDH3A2, ALDH7A1, ALDH9A1 controls production of imidazol-4-ylacetic acid.
AOC1 controls production of ammonia [PMID 19764817]; hydrogen peroxide [PMID 2051998, 3111885, 7040832, 8144586, 8920635, 9119395 and 11 more]; imidazole-4-acetaldehyde [PMID 8144586, 8920635, 9653080, 10344773, 15035803, 19764817].
AOC2 controls production of ammonia [PMID 17400359, 19588076]; hydrogen peroxide [PMID 4156831, 8255365, 8920635, 9653080, 9924972, 10389141 and 7 more]; imidazole-4-acetaldehyde.
AOC3 controls production of ammonia [PMID 9653080, 16081681, 17400359, 19588076]; hydrogen peroxide [PMID 2051998, 3111885, 4156831, 7040832, 8255365, 8920635 and 19 more]; imidazole-4-acetaldehyde.
CNDP1 controls production of L-histidine, beta-alanine [PMID 4026801].
HAL controls production of Urocanate, Urocanic acid, ammonia.
Each of HARS1, HARS2 controls production of His-tRNA(His), adenosine 5'-monophosphate.
HDC controls production of histamine.
HNMT controls production of S-Adenosyl-L-homocysteine; N(tele)-methylhistamine [PMID 1711890, 7943261, 11566133, 18154359].
MAOA controls production of ammonia [PMID 4398930, 6408492, 8211186, 8515683]; hydrogen peroxide [PMID 2764901, 3996536, 4156831, 4398930, 6408492, 8211186 and 12 more]; 1-methylimidazole-4-acetaldehyde.
MAOB controls production of ammonia [PMID 4016087, 6788990]; hydrogen peroxide [PMID 3996536, 4016087, 4156831, 6788990, 8255365, 8920635 and 9 more]; 1-methylimidazole-4-acetaldehyde.
S-Adenosyl-L-methionine reacts with histamine.
L-histidine reacts with tRNA(His).

Genes (18): ALDH1A1, ALDH1A2, ALDH1B1, ALDH2, ALDH3A2, ALDH7A1, ALDH9A1, AOC1, AOC2, AOC3, CNDP1, HAL, HARS1, HARS2, HDC, HNMT, MAOA, MAOB
Small molecules (17): 1-methylimidazole-4-acetaldehyde; His-tRNA(His); L-histidine; N(tele)-methylhistamine; S-Adenosyl-L-homocysteine; S-Adenosyl-L-methionine; Urocanate; Urocanic acid; adenosine 5'-monophosphate; ammonia; beta-alanine; carnosine; histamine; hydrogen peroxide; imidazol-4-ylacetic acid; imidazole-4-acetaldehyde; tRNA(His)

Pathway: Histidine degradation ( Histidine degradation )